Pathway: thiamine diphosphate biosynthesis
Organism: Metamycoplasma arthritidis (strain 158L3-1) (Mycoplasma arthritidis)

Class: Cofactor biosynthesis

Member: Probable tRNA sulfurtransferase, gene thiI (MARTH_orf098), UniProt B3PLZ2, EC 2.8.1.4
  [ThiI sulfur-carrier protein]-S-sulfanyl-L-cysteine + a uridine in tRNA + 2 reduced [2Fe-2S]-[ferredoxin] + ATP + H(+) = [ThiI sulfur-carrier protein]-L-cysteine + a 4-thiouridine in tRNA + 2 oxidized [2Fe-2S]-[ferredoxin] + AMP + diphosphate [RHEA:24176]
  [ThiS sulfur-carrier protein]-C-terminal Gly-Gly-AMP + S-sulfanyl-L-cysteinyl-[cysteine desulfurase] + AH2 = [ThiS sulfur-carrier protein]-C-terminal-Gly-aminoethanethioate + L-cysteinyl-[cysteine desulfurase] + A + AMP + 2 H(+) [RHEA:43340]
  Location: Cytoplasm
  Function: Catalyzes the ATP-dependent transfer of a sulfur to tRNA to produce 4-thiouridine in position 8 of tRNAs, which functions as a near-UV photosensor. Also catalyzes the transfer of sulfur to the sulfur carrier protein ThiS, forming ThiS-thiocarboxylate. This is a step in the synthesis of thiazole, in the thiamine biosynthesis pathway. The sulfur is donated as persulfide by IscS.
  Evidence for the pathway: by sequence model
